Tpbg (MGI:MGI:1341264)
GO-CAM causal activity model. Organism: Mus musculus.

Annotated activities:
- Tpbg acts causally upstream of or within positive regulation of phosphatidylinositol 3-kinase/protein kinase B signal transduction (occurs in fibroblast) [genetic interaction: PMID 22956548]
- Tpbg acts causally upstream of or within olfactory learning (occurs in olfactory granule cell) [mutant phenotype: PMID 27488640]
- Tpbg acts causally upstream of or within positive regulation of ERK1 and ERK2 cascade (occurs in fibroblast) [genetic interaction: PMID 22956548]
- Tpbg acts causally upstream of or within positive regulation of chemotaxis (occurs in fibroblast) [genetic interaction: PMID 22956548]
- Tpbg acts causally upstream of or within protein localization to plasma membrane [mutant phenotype: PMID 20376365]
- Tpbg acts causally upstream of or within negative regulation of cell population proliferation (occurs in fibroblast) [genetic interaction: PMID 22956548]
- Tpbg acts causally upstream of or within cell chemotaxis (occurs in fibroblast) [mutant phenotype: PMID 20376365]
- Tpbg acts causally upstream of or within mesenchymal cell migration (occurs in mesenchymal cell) [mutant phenotype: PMID 17507657]
- Tpbg acts causally upstream of or within synaptic transmission, GABAergic (occurs in olfactory granule cell) [mutant phenotype: PMID 27488640]
- Tpbg acts causally upstream of or within dendrite arborization (occurs in olfactory granule cell) [mutant phenotype: PMID 22323733]
Other statements:
- Tpbg (located in axon terminus (part of rod bipolar cell (sensu Mus); part of retina inner plexiform layer)) [direct assay: PMID 31891182]
- Tpbg (located in cytoplasm) [direct assay: PMID 15977177]
- Tpbg (located in dendrite (part of retina outer plexiform layer; part of rod bipolar cell (sensu Mus))) [direct assay: PMID 31891182]
- Tpbg (located in endoplasmic reticulum) [direct assay: PMID 15977177]
- Tpbg (located in plasma membrane) [mutant phenotype: PMID 20376365]